VITAMIN C METABOLISM in Cricetulus griseus
Subsystem of iCHOv1, a genome-scale metabolic model of Cricetulus griseus. It holds 14 reactions and 17 genes.

1. Glucuronolactone reductase, EC 1.1.1.20
   L-Gulono-1,4-lactone + Nicotinamide adenine dinucleotide phosphate ⇌ D-glucurono-6,3-lactone + H+ + Nicotinamide adenine dinucleotide phosphate - reduced  (cytosol)

2. D-Glucuronolactone:NAD+ oxidoreductase, EC 1.2.1.3
   D-glucurono-6,3-lactone + 2 H2O + Nicotinamide adenine dinucleotide → D-Glucarate + 3 H+ + Nicotinamide adenine dinucleotide - reduced  (cytosol)
   Genes: Aldh1a3 or LOC100755596 or LOC100761706 or LOC100768654 or LOC100757658 or LOC100757371 or LOC100768367 or Aldh9a1 or Aldh3b2 or Aldh1a2

3. D-Glucuronolactone:NAD+ oxidoreductase, mitochondrial, EC 1.2.1.3
   D-glucurono-6,3-lactone + 2 H2O + Nicotinamide adenine dinucleotide → D-Glucarate + 3 H+ + Nicotinamide adenine dinucleotide - reduced  (mitochondria)
   Genes: Aldh1b1 or Aldh4a1 or Aldh2

4. Gluconolactonase, endoplasmic reticulum, EC 3.1.1.17, 3.1.1.25
   L-gulonate + H+ ⇌ L-Gulono-1,4-lactone + H2O  (endoplasmic reticulum)
   Genes: Rgn

5. Uronolactonase, endoplasmic reticulum, EC 3.1.1.19
   D-Glucuronate + H+ ⇌ D-glucurono-6,3-lactone + H2O  (endoplasmic reticulum)

6. Ascorbic acid oxidase
   L-Ascorbate + 2 H+ + 2 Superoxide anion → Dehydroascorbate + 2 Hydrogen peroxide  (cytosol)

7. L-Dehydroascorbate lactonohydrolase, EC 3.1.1.17
   Dehydroascorbate + H2O → 2,3-Dioxo-L-gulonate  (cytosol)
   Genes: Rgn

8. 2,3-dioxo-L-gulonate decarboxylase (L-lyxonate-forming), EC 4.1.1.-
   2,3-Dioxo-L-gulonate + H2O → CO2 + L-lyxonate  (cytosol)

9. 2,3-dioxo-L-gulonate decarboxylase (L-xylonate-forming), EC 4.1.1.-
   2,3-Dioxo-L-gulonate + H2O → CO2 + L-Xylonate  (cytosol)

10. 2,3-dioxo-L-gulonate:hydrogen peroxide oxireductase
   2,3-Dioxo-L-gulonate + Hydrogen peroxide → 2 H+ + Oxalate + L-Threonate  (cytosol)

11. 2,3-dioxo-L-gulonate:hydrogen peroxide oxireductase
   2,3-Dioxo-L-gulonate + H2O → L-Erythrulose + H+ + Oxalate  (cytosol)

12. Dehydroascorbate reductase
   Dehydroascorbate + H+ + Nicotinamide adenine dinucleotide phosphate - reduced → L-Ascorbate + Nicotinamide adenine dinucleotide phosphate  (cytosol)
   Genes: Glrx or Glrx2 or Gsto1

13. RE2899
   Dihydrolipoate + Dehydroascorbate ⇌ L-Ascorbate + Lipoate  (cytosol)

14. Glutathione dehydrogenase (dehydroascorbate reductase), EC 1.8.5.1
   Dehydroascorbate + 2 Reduced glutathione → L-Ascorbate + Oxidized glutathione  (cytosol)
   Genes: Glrx or Glrx2 or Gsto1

Genes: Rgn, Glrx, Glrx2, Gsto1, Aldh1a3, LOC100755596, LOC100761706, LOC100768654, LOC100757658, LOC100757371, LOC100768367, Aldh9a1, Aldh3b2, Aldh1a2, Aldh1b1, Aldh4a1, Aldh2